# Ip6k2, inositol hexaphosphate kinase 2 (Mus musculus)

Lipid-related gene in the LIPID MAPS Proteome Database (LMP002662). Gene ID 76500. UniProt Q80V72.

Synonyms: 1500005N04Rik; AW050208; Ihpk2
Alternate names: inositol hexakisphosphate kinase 2; piUS; insP6 kinase 2; p(i)-uptake stimulator
Map Location: 9 F2 9
EC Number: 2.7.4.21
Catalytic Activity: ATP + 1D-myo-inositol 1-diphosphate 2,3,4,5,6- pentakisphosphate = ADP + 1D-myo-inositol 1,5-bis(diphosphate) 2,3,4,6-tetrakisphosphate.
Catalytic Activity: ATP + 1D-myo-inositol hexakisphosphate = ADP + 1D-myo-inositol 5-diphosphate 1,2,3,4,6-pentakisphosphate.
Function: Converts inositol hexakisphosphate (InsP6) to diphosphoinositol pentakisphosphate (InsP7/PP-InsP5). Converts 1,3,4,5,6-pentakisphosphate (InsP5) to PP-InsP4. Was first identified because of its ability to stimulate Na(+)-dependent phosphate cotransport (By similarity). {ECO:0000250}.
Similarity: Belongs to the inositol phosphokinase (IPK) family. {ECO:0000305}.
Subcellular Location: Nucleus {ECO:0000250}.
Tissue Specificity: Highly expressed in brain and lung, and at slightly lower levels in liver, kidney and testis. {ECO:0000269 PubMed:10574768}.
Reactome pathways: Inositol phosphate metabolism; Metabolism; Synthesis of IPs in the nucleus
GO function: ATP binding (IEA); inositol-1,4,5-trisphosphate 3-kinase activity (IEA); inositol hexakisphosphate 1-kinase activity (IEA); inositol hexakisphosphate 3-kinase activity (IEA); inositol hexakisphosphate 5-kinase activity (IEA)
GO process: negative regulation of cell growth (IEA); phosphate ion transport (IEA); phosphatidylinositol phosphorylation (IEA); positive regulation of apoptotic process (IEA)
GO component: intermediate filament cytoskeleton (IEA); nucleus (IDA)
Domains: Inositol polyphosphate kinase